EC 6.2.1.1: acetate--CoA ligase

Reaction catalysed:
- acetate + ATP + CoA = acetyl-CoA + AMP + diphosphate
Other names: acetate thiokinase; Acetyl-activating enzyme; Acetyl-CoA synthase; acetyl-CoA synthetase; acyl-activating enzyme
Comments:
- Also acts on propanoate and propenoate.
Class: Ligases (EC 6.-.-.-) > Forming carbon-sulfur bonds (EC 6.2.-.-) > Acid--thiol ligases (EC 6.2.1.-)
Rhea reactions: acetate + ATP + CoA = acetyl-CoA + AMP + diphosphate (RHEA:23176)
Cofactors recorded on its proteins: Mg(2+) (173), Mn(2+) (3), Ca(2+) (1), Ni(2+) (1), Zn(2+) (1)
Pathways recorded on its proteins:
- Ketone degradation; acetoin degradation (2)
- Carbohydrate metabolism; pyruvate metabolism (1)
- Antibiotic biosynthesis; penicillin biosynthesis (1)
- Secondary metabolite biosynthesis (1)

Swiss-Prot proteins (211 in 195 organisms):
- Aeromonas hydrophila subsp. hydrophila (strain ATCC 7966 / DSM 30187 / BCRC 13018 / CCUG 14551 / JCM 1027 / KCTC 2358 / NCIMB 9240 / NCTC 8049): acsA (A0KNI2)
- Aeromonas salmonicida (strain A449): acsA (A4SJM6)
- Agrobacterium fabrum (strain C58 / ATCC 33970) (Agrobacterium tumefaciens (strain C58)): acsA (Q8UBV5)
- Alcanivorax borkumensis (strain ATCC 700651 / DSM 11573 / NCIMB 13689 / SK2): acsA (Q0VSR6)
- Alkalilimnicola ehrlichii (strain ATCC BAA-1101 / DSM 17681 / MLHE-1): acsA (Q0AAW0)
- Arabidopsis thaliana (Mouse-ear cress): ACS (B9DGD6), AAE7 (Q8VZF1)
- Aspergillus nidulans (strain FGSC A4 / ATCC 38163 / CBS 112.46 / NRRL 194 / M139) (Emericella nidulans): facA (P16928)
- Bacillus subtilis (strain 168): acsA (P39062)
- Bartonella bacilliformis (strain ATCC 35685 / KC583 / Herrer 020/F12,63): acsA (A1UR36)
- Bartonella henselae (strain ATCC 49882 / DSM 28221 / CCUG 30454 / Houston 1) (Rochalimaea henselae): acsA (Q6G1W0)
- Bartonella quintana (strain Toulouse) (Rochalimaea quintana): acsA (Q6FYL4)
- Bartonella tribocorum (strain DSM 28219 / CCUG 45778 / CIP 105476 / IBS 506): acsA (A9IYZ3)
- Bdellovibrio bacteriovorus (strain ATCC 15356 / DSM 50701 / NCIMB 9529 / HD100): acsA (Q6MNF1)
- Beijerinckia indica subsp. indica (strain ATCC 9039 / DSM 1715 / NCIMB 8712): acsA (B2IB12)
- Bos taurus (Bovine): ACSS3 (A7MB45)
- Bradyrhizobium diazoefficiens (strain JCM 10833 / BCRC 13528 / IAM 13628 / NBRC 14792 / USDA 110): acsA (Q89WV5)
- Bradyrhizobium sp. (strain ORS 278): acsA (A4YK73)
- Brucella abortus (strain 2308): acsA (Q2YLH5)
- Brucella abortus (strain S19): acsA (B2S7N5)
- Brucella abortus biovar 1 (strain 9-941): acsA (Q57B76)
- Brucella anthropi (strain ATCC 49188 / DSM 6882 / CCUG 24695 / JCM 21032 / LMG 3331 / NBRC 15819 / NCTC 12168 / Alc 37) (Ochrobactrum anthropi): acsA (A6WXV8)
- Brucella canis (strain ATCC 23365 / NCTC 10854 / RM-666): acsA (A9M849)
- Brucella melitensis biotype 1 (strain ATCC 23456 / CCUG 17765 / NCTC 10094 / 16M): acsA (Q8YJ48)
- Brucella melitensis biotype 2 (strain ATCC 23457): acsA (C0RF62)
- Brucella ovis (strain ATCC 25840 / 63/290 / NCTC 10512): acsA (A5VSF3)
- Brucella suis (strain ATCC 23445 / NCTC 10510): acsA (A9WWT6)
- Brucella suis biovar 1 (strain 1330): acsA (Q8FYQ3)
- Burkholderia lata (strain ATCC 17760 / DSM 23089 / LMG 22485 / NCIMB 9086 / R18194 / 383): acsA (Q39EK2)
- Burkholderia mallei (strain ATCC 23344): acsA (Q62AD1)
- Burkholderia mallei (strain NCTC 10229): acsA (A2RYW5)
- Burkholderia mallei (strain NCTC 10247): acsA (A3MG40)
- Burkholderia mallei (strain SAVP1): acsA (A1UWN5)
- Burkholderia pseudomallei (strain 1106a): acsA (A3P2K7)
- Burkholderia pseudomallei (strain 1710b): acsA (Q3JH62)
- Burkholderia pseudomallei (strain 668): acsA (A3NH07)
- Burkholderia pseudomallei (strain K96243): acsA (Q63NC4)
- Burkholderia thailandensis (strain ATCC 700388 / DSM 13276 / CCUG 48851 / CIP 106301 / E264): acsA (Q2T3N9)
- Campylobacter jejuni subsp. jejuni serotype O:2 (strain ATCC 700819 / NCTC 11168): acsA (Q9PMD2)
- Campylobacter jejuni subsp. jejuni serotype O:23/36 (strain 81-176): acsA (A1W1D6)
- Campylobacter jejuni subsp. jejuni serotype O:6 (strain 81116 / NCTC 11828): acsA (A8FNJ7)
- Candida albicans (Yeast): ACS1 (O94049)
- Candida albicans (strain SC5314 / ATCC MYA-2876) (Yeast): ACS2 (Q8NJN3)
- Candida glabrata (strain ATCC 2001 / BCRC 20586 / JCM 3761 / NBRC 0622 / NRRL Y-65 / CBS 138) (Yeast) (Nakaseomyces glabratus): ACS1 (Q6FLU2), ACS2 (Q6FXI2)
- Caulobacter vibrioides (strain ATCC 19089 / CIP 103742 / CB 15) (Caulobacter crescentus): acsA (Q9A2I0)
- Chlorobaculum tepidum (strain ATCC 49652 / DSM 12025 / NBRC 103806 / TLS) (Chlorobium tepidum): acsA (Q8KBY0)
- Chromobacterium violaceum (strain ATCC 12472 / DSM 30191 / JCM 1249 / CCUG 213 / NBRC 12614 / NCIMB 9131 / NCTC 9757 / MK): acsA (Q7NSY7)
- Citrobacter koseri (strain ATCC BAA-895 / CDC 4225-83 / SGSC4696): acs (A8AN29)
- Coprinopsis cinerea (Inky cap fungus) (Hormographiella aspergillata): ACS-1 (O13440)
- Coprinopsis cinerea (strain Okayama-7 / 130 / ATCC MYA-4618 / FGSC 9003) (Inky cap fungus) (Hormographiella aspergillata): ACS-1 (A8PDE3)
- Cronobacter sakazakii (strain ATCC BAA-894) (Enterobacter sakazakii): acs (A7MPJ7)
- Cryptosporidium parvum: ACS (Q27549)
- Cupriavidus metallidurans (strain ATCC 43123 / DSM 2839 / NBRC 102507 / CH34) (Ralstonia metallidurans): acsA (Q1LL27)
- Cupriavidus necator (strain ATCC 17699 / DSM 428 / KCTC 22496 / NCIMB 10442 / H16 / Stanier 337) (Ralstonia eutropha): acsA (P31638)
- Cupriavidus pinatubonensis (strain JMP 134 / LMG 1197) (Cupriavidus necator (strain JMP 134)): acsA (Q46Z41)
- Cupriavidus taiwanensis (strain DSM 17343 / BCRC 17206 / CCUG 44338 / CIP 107171 / LMG 19424 / R1) (Ralstonia taiwanensis (strain LMG 19424)): acsA (B3R1X2)
- Debaryomyces hansenii (strain ATCC 36239 / CBS 767 / BCRC 21394 / JCM 1990 / NBRC 0083 / IGC 2968) (Yeast) (Torulaspora hansenii): ACS1 (Q6BQF2), ACS2 (Q6BS00)
- Deinococcus radiodurans (strain ATCC 13939 / DSM 20539 / JCM 16871 / CCUG 27074 / LMG 4051 / NBRC 15346 / NCIMB 9279 / VKM B-1422 / R1): acsA (Q9RRL7)
- Desulfatibacillum aliphaticivorans: acsA (B8FIN2)
- Dictyostelium discoideum (Social amoeba): acsA (Q54Z60), aslB (Q554Z5)
- Drosophila melanogaster (Fruit fly): AcCoAS (Q9VP61)
- Eremothecium gossypii (strain ATCC 10895 / CBS 109.51 / FGSC 9923 / NRRL Y-1056) (Yeast) (Ashbya gossypii): ACS1 (Q758X0), ACS2 (Q750T7)
- Escherichia coli (strain K12): acs (P27550)
- Escherichia coli O157:H7: acs (Q8X5T5)
- Escherichia coli O6:H1 (strain CFT073 / ATCC 700928 / UPEC): acs (Q8FAY8)
- Gamma-proteobacterium EBAC31A08: acsA (Q9F7R5)
- Gemmatimonas aurantiaca (strain DSM 14586 / JCM 11422 / NBRC 100505 / T-27): acsA (C1AA44)
- Gillisella ampelina (strain ATCC BAA-846 / DSM 112012 / S4) (Agrobacterium vitis): acsA (B9JV43)
- Halorhodospira halophila (strain DSM 244 / SL1) (Ectothiorhodospira halophila (strain DSM 244 / SL1)): acsA (A1WY97)
- Helicobacter acinonychis (strain Sheeba): acsA (Q17WR1)
- Helicobacter pylori (strain ATCC 700392 / 26695) (Campylobacter pylori): acsA (O25686)
- Helicobacter pylori (strain DSM 105292 / G27): acsA (B5Z6E9)
- Helicobacter pylori (strain HPAG1): acsA (Q1CUA3)
- Helicobacter pylori (strain P12): acsA (B6JKX8)
- Herminiimonas arsenicoxydans: acsA (A4G3L8)
- Homo sapiens (Human): ACSS1 (Q9NUB1), ACSS2 (Q9NR19), ACSS3 (Q9H6R3), DIP2A (Q14689)
- Humulus lupulus (European hop): CCL3 (M4IS88)
- Kluyveromyces lactis (strain ATCC 8585 / CBS 2359 / DSM 70799 / NBRC 1267 / NRRL Y-1140 / WM37) (Yeast) (Candida sphaerica): ACS1 (O60011), ACS2 (Q9Y7B5)
- Laribacter hongkongensis (strain HLHK9): acsA (C1D6V9)
- Leptospira biflexa serovar Patoc (strain Patoc 1 / ATCC 23582 / Paris): acsA (B0SRX5)
- Leptospira biflexa serovar Patoc (strain Patoc 1 / Ames): acsA (B0S8X7)
- Leptospira borgpetersenii serovar Hardjo-bovis (strain JB197): acsA (Q04P35)
- Leptospira borgpetersenii serovar Hardjo-bovis (strain L550): acsA (Q056J9)
- Leptospira interrogans serogroup Icterohaemorrhagiae serovar Lai (strain 56601): acsA (Q8EYG2)
- Leptospira interrogans serogroup Icterohaemorrhagiae serovar copenhageni (strain Fiocruz L1-130): acsA (Q72LY9)
- Magnetococcus marinus (strain ATCC BAA-1437 / JCM 17883 / MC-1): acsA (A0L576)
- Marinobacter nauticus (strain ATCC 700491 / DSM 11845 / VT8) (Marinobacter aquaeolei): acsA (A1U2S9)
- Marinomonas sp. (strain MWYL1): acsA (A6VZN8)
- Mesorhizobium japonicum (strain LMG 29417 / CECT 9101 / MAFF 303099) (Mesorhizobium loti (strain MAFF 303099)): acsA (Q98ET8)
- Metallosphaera sedula (strain ATCC 51363 / DSM 5348 / JCM 9185 / NBRC 15509 / TH2): Msed_0406 (A4YDT1), Msed_0394 (A4YDR9)
- Methanothrix soehngenii (Methanosaeta concilii): acsA (P27095)
- Methanothrix thermoacetophila (strain DSM 6194 / JCM 14653 / NBRC 101360 / PT) (Methanosaeta thermophila): acsA (A0B8F1)
- Methylobacillus flagellatus (strain ATCC 51484 / DSM 6875 / VKM B-1610 / KT): acsA (Q1H0J2)
- Methylobacterium radiotolerans (strain ATCC 27329 / DSM 1819 / JCM 2831 / NBRC 15690 / NCIMB 10815 / 0-1): acsA (B1M0M1)
- Methylocella silvestris (strain DSM 15510 / CIP 108128 / LMG 27833 / NCIMB 13906 / BL2): acsA (B8EPJ0)
- Methylorubrum extorquens (strain CM4 / NCIMB 13688) (Methylobacterium extorquens): acsA (B7KPN8)
- Methylorubrum extorquens (strain PA1) (Methylobacterium extorquens): acsA (A9W5V0)
- Methylorubrum populi (strain ATCC BAA-705 / NCIMB 13946 / BJ001) (Methylobacterium populi): acsA (B1ZB59)
- Mus musculus (Mouse): Acss1 (Q99NB1), Acss2 (Q9QXG4), Acss3 (Q14DH7), Dip2a (Q8BWT5)
- Mycobacterium bovis (strain ATCC BAA-935 / AF2122/97): acsA (P59871)
- Mycobacterium tuberculosis (strain ATCC 25618 / H37Rv): acsA (P9WQD1)
- Mycobacterium tuberculosis (strain CDC 1551 / Oshkosh): acsA (P9WQD0)
- Mycolicibacterium smegmatis (strain ATCC 700084 / mc(2)155) (Mycobacterium smegmatis): acsA (A0R5G1)
- Neurospora crassa (strain ATCC 24698 / 74-OR23-1A / CBS 708.71 / DSM 1257 / FGSC 987): acu-5 (P16929)
- Nitrosomonas europaea (strain ATCC 19718 / CIP 103999 / KCTC 2705 / NBRC 14298): acsA (Q82SI5)
- Nitrosomonas eutropha (strain DSM 101675 / C91 / Nm57): acsA (Q0AFF1)
- Nostoc linckia: acsA (Q93LL2)
- Novosphingobium aromaticivorans (strain ATCC 700278 / DSM 12444 / CCUG 56034 / CIP 105152 / NBRC 16084 / F199): acsA (Q2G512)
- Paraburkholderia phymatum (strain DSM 17167 / CIP 108236 / LMG 21445 / STM815) (Burkholderia phymatum): acsA (B2JD61)
- Parvibaculum lavamentivorans (strain DS-1 / DSM 13023 / NCIMB 13966): acsA (A7HSR8)
- Pasteurella multocida (strain Pm70): acsA (Q9CMW1)
- Penicillium chrysogenum (Penicillium notatum): facA (P36333)
- Photobacterium profundum (strain SS9): acsA (Q6LLZ1)
- Photorhabdus laumondii subsp. laumondii (strain DSM 15139 / CIP 105565 / TT01) (Photorhabdus luminescens subsp. laumondii): acs (Q7MBA6)
- Phycomyces blakesleeanus (strain ATCC 8743b / DSM 1359 / FGSC 10004 / NBRC 33097 / NRRL 1555): facA (Q01576)
- Pongo abelii (Sumatran orangutan) (Pongo pygmaeus abelii): ACSS3 (Q5REB8)
- Pseudoalteromonas atlantica (strain T6c / ATCC BAA-1087): acsA (Q15YI8)
- Pseudoalteromonas translucida (strain TAC 125): acsA (Q3IFM6)
- Pseudomonas aeruginosa (strain ATCC 15692 / DSM 22644 / CIP 104116 / JCM 14847 / LMG 12228 / 1C / PRS 101 / PAO1): acsA1 (Q9I558), acsA2 (Q9HV66)
- Pseudomonas putida (strain ATCC 47054 / DSM 6125 / CFBP 8728 / NCIMB 11950 / KT2440): acsA1 (Q88EH6), acsA2 (Q88DW6)
- Pseudomonas savastanoi pv. phaseolicola (strain 1448A / Race 6) (Pseudomonas syringae pv. phaseolicola (strain 1448A / Race 6)): acsA (Q48G09)
- Pseudomonas syringae pv. syringae (strain B728a): acsA (Q4ZQG8)
- Pseudomonas syringae pv. tomato (strain ATCC BAA-871 / DC3000): acsA (Q885K7)
- Psychrobacter arcticus (strain DSM 17307 / VKM B-2377 / 273-4): acsA (Q4FVA1)
- Psychrobacter cryohalolentis (strain ATCC BAA-1226 / DSM 17306 / VKM B-2378 / K5): acsA (Q1QEB6)
- Psychromonas ingrahamii (strain DSM 17664 / CCUG 51855 / 37): acsA (A1SZA2)
- Pyrobaculum aerophilum (strain ATCC 51768 / DSM 7523 / JCM 9630 / CIP 104966 / NBRC 100827 / IM2): acsA (O93730)
- Pyrobaculum arsenaticum (strain DSM 13514 / JCM 11321 / PZ6): acsA (A4WJG1)
- Ralstonia nicotianae (strain ATCC BAA-1114 / GMI1000) (Ralstonia solanacearum): acsA (Q8XY11)
- Ralstonia pickettii (strain 12J): acsA (B2U6V1)
- Rattus norvegicus (Rat): Acss3 (A0A0G2K047)
- Rhizobium etli (strain ATCC 51251 / DSM 11541 / JCM 21823 / NBRC 15573 / CFN 42): acsA (Q2K2T1)
- Rhizobium etli (strain CIAT 652): acsA (B3PS41)
- Rhizobium leguminosarum bv. trifolii (strain WSM2304): acsA (B5ZV36)
- Rhizobium meliloti (strain 1021) (Ensifer meliloti) (Sinorhizobium meliloti): acsA1 (Q92KX2)
- Rhizobium rhizogenes (Agrobacterium rhizogenes): acsA (Q9KWA3)
- Rhizobium rhizogenes (strain K84 / ATCC BAA-868) (Agrobacterium radiobacter): acsA (B9JEV4)
- Rhodobacter capsulatus (strain ATCC BAA-309 / NBRC 16581 / SB1003): acsA (O68040)
- Rhodopirellula baltica (strain DSM 10527 / NCIMB 13988 / SH1): acsA (P59872)
- Rhodopseudomonas palustris (strain BisA53): acsA (Q07VK4)
- Rubrobacter xylanophilus (strain DSM 9941 / JCM 11954 / NBRC 16129 / PRD-1): acsA (Q1AXQ5)
- Saccharomyces cerevisiae (strain ATCC 204508 / S288c) (Baker's yeast): ACS1 (Q01574), ACS2 (P52910)
- Saccharophagus degradans (strain 2-40 / ATCC 43961 / DSM 17024): acsA (Q21LV0)
- Salmonella typhi: acs (Q8Z1R0)
- Salmonella typhimurium (strain LT2 / SGSC1412 / ATCC 700720): acs (Q8ZKF6)
- Schizosaccharomyces pombe (strain 972 / ATCC 24843) (Fission yeast): SPCC191.02c (P78773)
- Serratia proteamaculans (strain 568): acs (A8G8G7)
- Shewanella amazonensis (strain ATCC BAA-1098 / SB2B): acsA (A1S7C8)
- Shewanella baltica (strain OS155 / ATCC BAA-1091): acsA (A3D3E8)
- Shewanella baltica (strain OS185): acsA (A6WM52)
- Shewanella baltica (strain OS195): acsA (A9KY56)
- Shewanella denitrificans (strain OS217 / ATCC BAA-1090 / DSM 15013): acsA (Q12MK0)
- Shewanella frigidimarina (strain NCIMB 400): acsA (Q084J4)
- Shewanella halifaxensis (strain HAW-EB4): acsA (B0TPY4)
- Shewanella loihica (strain ATCC BAA-1088 / PV-4): acsA (A3QD52)
- Shewanella oneidensis (strain ATCC 700550 / JCM 31522 / CIP 106686 / LMG 19005 / NCIMB 14063 / MR-1): acsA (Q8EDK3)
- Shewanella pealeana (strain ATCC 700345 / ANG-SQ1): acsA (A8H5P1)
- Shewanella putrefaciens (strain CN-32 / ATCC BAA-453): acsA (A4Y7Y7)
- Shewanella sediminis (strain HAW-EB3): acsA (A8FUF1)
- Shewanella sp. (strain ANA-3): acsA (A0KY83)
- Shewanella sp. (strain MR-4): acsA (Q0HHN4)
- Shewanella sp. (strain MR-7): acsA (Q0HTY6)
- Shewanella sp. (strain W3-18-1): acsA (A1RIK1)
- Sinorhizobium fredii (strain NBRC 101917 / NGR234): acsA (C3MAS0)
- Sinorhizobium medicae (strain WSM419) (Ensifer medicae): acsA (A6UED8)
- Sodalis glossinidius (strain morsitans): acs (Q2NR28)
- Streptomyces avermitilis (strain ATCC 31267 / DSM 46492 / JCM 5070 / NBRC 14893 / NCIMB 12804 / NRRL 8165 / MA-4680): acsA (Q82EL5)
- Streptomyces coelicolor (strain ATCC BAA-471 / A3(2) / M145): acsA (Q9X928)
- Stutzerimonas stutzeri (strain A1501) (Pseudomonas stutzeri): acsA (A4VKA0)
- Synechocystis sp. (strain ATCC 27184 / PCC 6803 / Kazusa): acsA (Q55404)
- Syntrophobacter fumaroxidans (strain DSM 10017 / MPOB): acsA (A0LG91)
- Syntrophus aciditrophicus (strain SB): acsA (Q2LW77)
- Thermosynechococcus vestitus (strain NIES-2133 / IAM M-273 / BP-1): acsA (Q8DKH2)
- Thermus thermophilus (strain ATCC 27634 / DSM 579 / HB8): acsA (Q5SIW6)
- Thermus thermophilus (strain ATCC BAA-163 / DSM 7039 / HB27): acsA (Q72J95)
- Thiobacillus denitrificans (strain ATCC 25259 / T1): acsA (Q3SLF4)
- Vibrio cholerae serotype O1 (strain ATCC 39315 / El Tor Inaba N16961): acsA (Q9KV59)
- Vibrio parahaemolyticus serotype O3:K6 (strain RIMD 2210633): acsA (Q87KU7)
- Vibrio vulnificus (strain CMCP6): acsA (Q8DCZ9)
- Vibrio vulnificus (strain YJ016): acsA (Q7MGU3)
- Wolinella succinogenes (strain ATCC 29543 / DSM 1740 / CCUG 13145 / JCM 31913 / LMG 7466 / NCTC 11488 / FDC 602W) (Vibrio succinogenes): acsA (Q7M9Y2)
- Xanthobacter versatilis: acsA (A7IFD4)
- Xanthomonas campestris pv. campestris (strain 8004): acsA (Q4UP35)
- Xanthomonas campestris pv. campestris (strain ATCC 33913 / DSM 3586 / NCPPB 528 / LMG 568 / P 25): acsA (Q8P3L1)
- Xanthomonas citri pv. citri (strain 306): acsA (Q8PF09)
- Xanthomonas oryzae pv. oryzae (strain MAFF 311018): acsA (Q2NXE2)
- Xylella fastidiosa (strain 9a5c): acsA (Q9PB89)
- Xylella fastidiosa (strain Temecula1 / ATCC 700964): acsA (Q87C00)
- Yersinia enterocolitica serotype O:8 / biotype 1B (strain NCTC 13174 / 8081): acs (A1JIK3)
- Yersinia pestis: acs (Q8D1G8)
- Yersinia pestis (strain Pestoides F): acs (A4TS06)
- Yersinia pestis bv. Antiqua (strain Antiqua): acs (Q1C0N0)
- Yersinia pestis bv. Antiqua (strain Nepal516): acs (Q1CE37)
- Yersinia pseudotuberculosis serotype I (strain IP32953): acs (Q66FM8)
- Yersinia pseudotuberculosis serotype O:1b (strain IP 31758): acs (A7FNG1)
- Zygosaccharomyces bailii: ACS2 (Q96VC7)
